Imam2011_RhodobacterSphaeroides_MetabolicNetwork (BioModels MODEL1106220000): Purine metabolism
Organism: Cereibacter sphaeroides
73 reactions and 50 genes.

reaction | equation | compartment | EC | gene rule | PMID
RXN0701: phosphoribosylamine--glycine ligase | ATP + 5-Phosphoribosylamine + Glycine ⇌ ADP + Orthophosphate + 5'-Phosphoribosylglycinamide + H | cytosol | - | RSP_1847 | -
RXN0702: phosphoribosylglycinamide formyltransferase | 10-Formyltetrahydrofolate + 5'-Phosphoribosylglycinamide ⇌ Tetrahydrofolate + 5'-Phosphoribosyl-N-formylglycinamide + H | cytosol | - | RSP_1970 | -
RXN0710: phosphoribosylaminoimidazolecarboxamide formyltransferase | 10-Formyltetrahydrofolate + 1-(5'-Phosphoribosyl)-5-amino-4-imidazolecarboxamide ⇌ Tetrahydrofolate + 1-(5'-Phosphoribosyl)-5-formamido-4-imidazolecarboxamide | cytosol | - | RSP_1100 | -
RXN0703: phosphoribosylformylglycinamidine (FGAM) synthetase | ATP + 5'-Phosphoribosyl-N-formylglycinamide + L-Glutamine + H2O ⇌ ADP + Orthophosphate + 2-(Formamido)-N1-(5'-phosphoribosyl)acetamidine + L-Glutamate + H | cytosol | - | RSP_2127 and RSP_2128 and RSP_2951 | -
RXN0700: amidophosphoribosyltransferase | 5-Phosphoribosylamine + Diphosphate + L-Glutamate ⇌ L-Glutamine + 5-Phospho-alpha-D-ribose1-diphosphate + H2O | cytosol | - | RSP_2454 | -
RXN0746: GMP synthase | ATP + Xanthosine5'-phosphate + L-Glutamine + H2O ⇌ AMP + Diphosphate + GMP + L-Glutamate + 2 H | cytosol | - | RSP_0005 | -
RXN0712: adenine phosphoribosyltransferase | GMP + Diphosphate ⇌ Guanine + 5-Phospho-alpha-D-ribose1-diphosphate | cytosol | - | RSP_1836 or RSP_2786 or RSP_2342 | -
RXN0711: adenine phosphoribosyltransferase | AMP + Diphosphate ⇌ Adenine + 5-Phospho-alpha-D-ribose1-diphosphate | cytosol | - | RSP_1836 | -
RXN0713: adenine phosphoribosyltransferase | 1-(5'-Phosphoribosyl)-5-amino-4-imidazolecarboxamide + Diphosphate + H ⇌ 5-Amino-4-imidazolecarboxyamide + 5-Phospho-alpha-D-ribose1-diphosphate | cytosol | - | RSP_1836 | -
RXN0733: hypoxanthine phosphoribosyltransferase | IMP + Diphosphate ⇌ Hypoxanthine + 5-Phospho-alpha-D-ribose1-diphosphate | cytosol | - | RSP_2786 | -
RXN0745: xanthine-guanine phosphoribosyltransferase | Xanthosine5'-phosphate + Diphosphate ⇌ Xanthine + 5-Phospho-alpha-D-ribose1-diphosphate | cytosol | - | RSP_2342 or RSP_2786 | -
RXN0697: xanthine dehydrogenase | Xanthine + NAD + H2O ⇌ Urate + NADH + H | cytosol | - | (RSP_3204 and RSP_3206 and RSP_3205) or (RSP_3554 and RSP_3555) | -
RXN1293 | Urate + Oxygen + H2O ⇌ 5-Hydroxyisourate + H2O2 | cytosol | - | ? | -
RXN0766: transthyretin-like protein | 5-Hydroxyisourate + H2O → 5-Hydroxy-2-oxo-4-ureido-2,5-dihydro-1H-imidazole-5-carboxylate + H | cytosol | - | RSP_1555 | -
RXN0698: xanthine dehydrogenase | Hypoxanthine + NAD + H2O ⇌ Xanthine + NADH + H | cytosol | - | (RSP_3204 and RSP_3206 and RSP_3205) or (RSP_3554 and RSP_3555) | -
RXN0725: purine nucleoside phosphorylase | Xanthosine + Orthophosphate ⇌ Xanthine + alpha-D-Ribose1-phosphate | cytosol | - | RSP_2207 | -
RXN0732: nucleoside hydrolase | Xanthosine + H2O ⇌ Xanthine + D-Ribose | cytosol | - | RSP_2914 | -
RXN0729: nucleoside hydrolase | Adenosine + H2O ⇌ Adenine + D-Ribose | cytosol | - | RSP_2914 | -
RXN0730: nucleoside hydrolase | Guanosine + H2O ⇌ Guanine + D-Ribose | cytosol | - | RSP_2914 | -
RXN0731: nucleoside hydrolase | Inosine + H2O ⇌ Hypoxanthine + D-Ribose | cytosol | - | RSP_2914 | -
RXN0723: purine nucleoside phosphorylase | Inosine + Orthophosphate ⇌ Hypoxanthine + alpha-D-Ribose1-phosphate | cytosol | - | RSP_2207 | -
RXN0728: purine nucleoside phosphorylase | Deoxyinosine + Orthophosphate ⇌ Hypoxanthine + 2-Deoxy-D-ribose1-phosphate | cytosol | - | RSP_2207 | -
RXN0726: purine nucleoside phosphorylase | Deoxyguanosine + Orthophosphate ⇌ Guanine + 2-Deoxy-D-ribose1-phosphate | cytosol | - | RSP_2207 | -
RXN0724: purine nucleoside phosphorylase | Guanosine + Orthophosphate ⇌ Guanine + alpha-D-Ribose1-phosphate | cytosol | - | RSP_2207 | -
RXN0747: guanine deaminase | Guanine + H2O + H → Xanthine + NH3 | cytosol | - | RSP_1896 | -
RXN0722: purine nucleoside phosphorylase | Adenosine + Orthophosphate ⇌ Adenine + alpha-D-Ribose1-phosphate | cytosol | - | RSP_2207 | -
RXN0727: purine nucleoside phosphorylase | Deoxyadenosine + Orthophosphate ⇌ Adenine + 2-Deoxy-D-ribose1-phosphate | cytosol | - | RSP_2207 | -
RXN0759: adenine deaminase | Adenine + H2O + H → Hypoxanthine + NH3 | cytosol | - | RSP_0985 | -
RXN0716: 5-nucleotidase | GMP + H2O → Guanosine + Orthophosphate | cytosol | - | RSP_0955 or RSP_2545 | -
RXN0748: guanylate kinase | ATP + GMP ⇌ ADP + GDP | cytosol | - | RSP_2919 | -
RXN0704: phosphoribosylaminoimidazole synthetase | ATP + 2-(Formamido)-N1-(5'-phosphoribosyl)acetamidine → ADP + Orthophosphate + Aminoimidazoleribotide + 2 H | cytosol | - | RSP_1969 | -
RXN0705: phosphoribosylaminoimidazole carboxylase | ATP + Aminoimidazoleribotide + HCO3- → ADP + Orthophosphate + 5-Carboxyamino-1-(5-phospho-D-ribosyl)imidazole + H | cytosol | - | RSP_1570 | -
RXN0706: N5-carboxyaminoimidazole ribonucleotide mutase | 5-Carboxyamino-1-(5-phospho-D-ribosyl)imidazole ⇌ 1-(5-Phospho-D-ribosyl)-5-amino-4-imidazolecarboxylate | cytosol | - | RSP_1571 | -
RXN0707: phosphoribosylaminoimidazole-succinocarboxamide synthase | ATP + 1-(5-Phospho-D-ribosyl)-5-amino-4-imidazolecarboxylate + L-Aspartate ⇌ ADP + Orthophosphate + 1-(5'-Phosphoribosyl)-5-amino-4-(N-succinocarboxamide)-imidazole + H | cytosol | - | RSP_2126 or RSP_2258 | -
RXN0709: adenylosuccinate lyase | 1-(5'-Phosphoribosyl)-5-amino-4-(N-succinocarboxamide)-imidazole ⇌ Fumarate + 1-(5'-Phosphoribosyl)-5-amino-4-imidazolecarboxamide | cytosol | - | RSP_2221 | -
RXN0708: adenylosuccinate lyase | N6-(1,2-Dicarboxyethyl)-AMP ⇌ Fumarate + AMP | cytosol | - | RSP_2221 | -
RXN0714: 5-nucleotidase | AMP + H2O → Adenosine + Orthophosphate | cytosol | - | RSP_0955 or RSP_2545 | -
RXN0756: adenosine deaminase | Adenosine + H2O + H → Inosine + NH3 | cytosol | - | RSP_1597 | -
RXN0719: 5-nucleotidase | dAMP + H2O → Deoxyadenosine + Orthophosphate | cytosol | - | RSP_0955 or RSP_2545 | -
RXN0757: adenosine deaminase | Deoxyadenosine + H2O + H → Deoxyinosine + NH3 | cytosol | - | RSP_1597 | -
RXN0735: nucleoside diphosphate kinase | ATP + GDP ⇌ ADP + GTP | cytosol | - | RSP_2894 | -
RXN0736: nucleoside diphosphate kinase | ATP + IDP ⇌ ADP + ITP | cytosol | - | RSP_2894 | -
RXN0741: nucleoside triphosphate pyrophosphohydrolase | ITP + H2O → IMP + Diphosphate + H | cytosol | - | RSP_2912 | -
RXN0715: 5-nucleotidase | IMP + H2O → Inosine + Orthophosphate | cytosol | - | RSP_0955 or RSP_2545 | -
RXN0734: inosine-5-monophosphate dehydrogenase | IMP + NAD + H2O → Xanthosine5'-phosphate + NADH + H | cytosol | - | RSP_2868 | -
RXN0717: 5-nucleotidase | Xanthosine5'-phosphate + H2O → Xanthosine + Orthophosphate | cytosol | - | RSP_0955 or RSP_2545 | -
RXN0755: adenylosuccinate synthetase | GTP + IMP + L-Aspartate → GDP + Orthophosphate + N6-(1,2-Dicarboxyethyl)-AMP + 2 H | cytosol | - | RSP_0366 | -
RXN0739: nucleoside diphosphate kinase | ATP + dIDP ⇌ ADP + dITP | cytosol | - | RSP_2894 | -
RXN0744: nucleoside triphosphate pyrophosphohydrolase | dITP + H2O → 2'-Deoxyinosine5'-phosphate + Diphosphate + H | cytosol | - | RSP_2912 | -
RXN0740: nucleoside triphosphate pyrophosphohydrolase | GTP + H2O → GMP + Diphosphate + H | cytosol | - | RSP_2912 | -
RXN0753: RelA/SpoT family protein | ATP + GTP → AMP + Guanosine3'-diphosphate5'-triphosphate + H | cytosol | - | RSP_1670 | -
RXN1402 | Guanosine3'-diphosphate5'-triphosphate + H2O → Guanosine3',5'-bis(diphosphate) + Orthophosphate + H | cytosol | - | RSP_2771 | -
RXN1312: RelA/SpoT family protein | Guanosine3',5'-bis(diphosphate) + H2O → GDP + Diphosphate | cytosol | - | RSP_2771 or RSP_1670 | -
RXN0758: AMP nucleosidase | AMP + H2O → Adenine + D-Ribose5-phosphate | cytosol | - | RSP_1387 | -
RXN0699: phosphoribosyl pyrophosphate synthetase | ATP + D-Ribose5-phosphate → AMP + 5-Phospho-alpha-D-ribose1-diphosphate + H | cytosol | - | RSP_2301 | -
RXN0760: 2,3-cyclic-nucleotide 2-phosphodiesterase | 2',3'-CyclicAMP + H2O ⇌ 3'-AMP + H | cytosol | - | RSP_0709 | -
RXN0720: stationary phase survival protein SurE | 3'-AMP + H2O → Adenosine + Orthophosphate | cytosol | - | RSP_2545 | -
RXN0761: 2,3-cyclic-nucleotide 2-phosphodiesterase | 2',3'-CyclicGMP + H2O ⇌ 3'-GMP + H | cytosol | - | RSP_0709 | -
RXN0721: stationary phase survival protein SurE | 3'-GMP + H2O → Guanosine + Orthophosphate | cytosol | - | RSP_2545 | -
RXN0762: adenylate kinase | ATP + AMP → 2 ADP | cytosol | - | RSP_1736 or RSP_0578 | -
RXN0763: adenylate kinase | ATP + dAMP ⇌ ADP + dADP | cytosol | - | RSP_1736 or RSP_0578 | -
RXN0737: nucleoside diphosphate kinase | ATP + dADP ⇌ ADP + dATP | cytosol | - | RSP_2894 | -
RXN0751: ribonucleotide-diphosphate reductase | dADP + Thioredoxindisulfide + H2O ⇌ Thioredoxin + ADP | cytosol | - | RSP_2495 or RSP_3547 | -
RXN0750: ribonucleotide-diphosphate reductase | dGDP + Thioredoxindisulfide + H2O ⇌ GDP + Thioredoxin | cytosol | - | RSP_2495 or RSP_3547 | -
RXN0765: putative deoxyribonucleotide triphosphate pyrophosphatase | ATP + H2O → ADP + Orthophosphate + H | cytosol | - | RSP_1222 | -
RXN0767: ureidoglycolate hydrolase | (-)-Ureidoglycolate + H2O + 2 H → Glyoxylate + 2 NH3 + CO2 | cytosol | - | RSP_1552 | -
RXN1357 | GTP + H + H2O → NH3 + XTP | cytosol | - | none (spontaneous) | -
RXN0743: nucleoside triphosphate pyrophosphohydrolase | XTP + H2O → Xanthosine5'-phosphate + Diphosphate + H | cytosol | - | RSP_2912 | -
RXN0718: 5-nucleotidase | dGMP + H2O → Deoxyguanosine + Orthophosphate | cytosol | - | RSP_0955 or RSP_2545 | -
RXN0752: deoxyguanosinetriphosphate triphosphohydrolase-like protein | dGTP + H2O ⇌ Deoxyguanosine + Triphosphate | cytosol | - | RSP_1621 or RSP_3644 or RSP_2659 | -
RXN0738: nucleoside diphosphate kinase | ATP + dGDP ⇌ ADP + dGTP | cytosol | - | RSP_2894 | -
RXN0742: nucleoside triphosphate pyrophosphohydrolase | dGTP + H2O → dGMP + Diphosphate + H | cytosol | - | RSP_2912 | -
RXN0749: guanylate kinase | ATP + dGMP ⇌ ADP + dGDP | cytosol | - | RSP_2919 | -

Genes: RSP_3204, RSP_3206, RSP_3205, RSP_3554, RSP_3555, RSP_2301, RSP_2454, RSP_1847, RSP_1970, RSP_2127, RSP_2128, RSP_2951, RSP_1969, RSP_1570, RSP_1571, RSP_2126, RSP_2258, RSP_2221, RSP_1100, RSP_1836, RSP_2786, RSP_2342, RSP_0955, RSP_2545, RSP_2207, RSP_2914, RSP_2868, RSP_2894, RSP_2912, RSP_0005, RSP_1896, RSP_2919, RSP_2495, RSP_3547, RSP_1621, RSP_3644, RSP_2659, RSP_1670, RSP_0366, RSP_1597, RSP_1387, RSP_0985, RSP_0709, RSP_1736, RSP_0578, RSP_1222, RSP_1555, RSP_1552, ?, RSP_2771